aurapten
Homo sapiens, Comparative Toxicogenomics Database, MeSH C105832

Aurapten affects the expression of mRNA:
- CCNA2, CCNB2, CDC45, CDK1, CDKN2B, CDKN2C, CHEK1, CHEK2, DDIT3, DUSP1, E2F1, E2F2, GADD45A, JUN, KIF20B, MCM3, MCM6, UHRF1 (PMID 23320178)

Interactions in context:
- aurapten promotes the reaction [ABCB1 protein results in increased hydrolysis of Adenosine Triphosphate] (PMID 18955043)
- aurapten promotes the reaction [ABCB1 protein results in increased import of Daunorubicin] (PMID 18955043)
- aurapten inhibits the reaction [DDT results in increased expression of CYP1A1 mRNA] (PMID 20865247)
- aurapten inhibits the reaction [Tetrachlorodibenzodioxin results in increased expression of CYP1A1 mRNA] (PMID 20865247)
- aurapten inhibits the reaction [DDT results in increased expression of PTGS2 mRNA] (PMID 20865247)
- aurapten inhibits the reaction [Tetrachlorodibenzodioxin results in increased expression of PTGS2 mRNA] (PMID 20865247)
- aurapten inhibits the reaction [DDT results in increased expression of VEGFA mRNA] (PMID 20865247)
- aurapten inhibits the reaction [Tetrachlorodibenzodioxin results in increased expression of VEGFA mRNA] (PMID 20865247)

Effects on cell and tissue processes:
- aurapten results in decreased cell population proliferation, in MCF-7 Cells (PMID 23320178)
- aurapten results in decreased cell population proliferation, in Breast, Cell Line, Tumor (PMID 23320178)
- aurapten inhibits the reaction [IGF1 results in increased negative regulation of mitotic cell cycle], in Breast, Cell Line, Tumor (PMID 23320178)
- aurapten inhibits the reaction [IGF1 results in increased negative regulation of mitotic cell cycle], in MCF-7 Cells (PMID 23320178)
